Zinc
Platichthys flesus, Comparative Toxicogenomics Database, MeSH D015032

Interactions in context:
- [Zinc co-treated with Copper co-treated with Lead co-treated with Chromium co-treated with Polychlorinated Biphenyls co-treated with DDT] affects the activity of CAT protein (PMID 15642630)
- [Zinc co-treated with Copper co-treated with Lead co-treated with Chromium co-treated with Polychlorinated Biphenyls co-treated with DDT] affects the activity of SOD1 protein (PMID 15642630)
- [Zinc co-treated with Copper co-treated with Lead co-treated with Chromium co-treated with Polychlorinated Biphenyls co-treated with DDT] affects the activity of SOD2 protein (PMID 15642630)
